3-hydroxyphenylacetate,NADH:oxygen oxidoreductase (6-hydroxylating)
KEGG reaction R02515

Equation
3-Hydroxyphenylacetate + Oxygen + NADH + H+ <=> Homogentisate + NAD+ + H2O

Compounds
* H2O (C00001, H2O)
* NAD+ (C00003, C21H28N7O14P2)
* NADH (C00004, C21H29N7O14P2)
* Oxygen (C00007, O2)
* H+ (C00080, H)
* Homogentisate (C00544, C8H8O4)
* 3-Hydroxyphenylacetate (C05593, C8H8O3)

Substrate-product pairs
* NAD+ / NADH (RC00001)
* Homogentisate / 3-Hydroxyphenylacetate (RC00046)

Enzymes
* 3-hydroxyphenylacetate 6-hydroxylase (EC 1.14.13.63)

Comment
* NADPH (see R02517)

Cross-references
* RHEA: 22211
